ASB11 (ankyrin repeat and SOCS box containing 11)
Homo sapiens, UbiBrowser, known E3 ligase substrates

E3 family: F-box

Substrates (3):
- BIK (BCL2 interacting killer): ER stress leads to the activation of ASB11 by XBP1s during the adaptive phase of the unfolded protein response, which stimulates BIK ubiquitination, interaction with p97/VCP, and proteolysis; PMID 31387940
- DIRAS2 (DIRAS family GTPase 2): DIRA2_HUMAN: Ubiquitinated by the ECS(ASB11) complex via 'Lys-11'-linked ubiquitin chains; PMID 38574733
- RPN1 (ribophorin I): We also demonstrated that ASB11 is a novel endoplasmic reticulum-associated ubiquitin ligase with the ability to interact and promote the ubiquitination of Ribophorin 1, an integral protein of the oligosaccharyltransferase (OST) glycosylation complex; PMID 24337577
